Regulon: NorR regulon
Organism: Ralstonia eutropha H16
Source: RegPrecise 3
Regulator type: Transcription factor
Regulation mode: activator (repressor)
Size: 6 genes in 4 operons
Method: comparative genomics reconstruction; positions are relative to the first gene's start codon
Biological process: Nitrosative stress response
Effector: Nitric oxide
Regulator family: Fis
Regulator locus tag: PHG246, H16_B2325
Regulog: NorR - Ralstonia

Regulated operons:
Operon norA-norB
  Sites: CATGGTTAAAAATACCGTA at -154 (score 4.9); AAGGGTGATAAGTACCGCG at -136 (score 4.3); TAGGGTATTAATTACCGTC at -110 (score 5)
  norA (H16_B2324): Nitric oxide-dependent regulator DnrN or NorA
  norB (H16_B2323): Nitric-oxide reductase (EC 1.7.99.7), quinol-dependent
Operon norA-norB
  Sites: CATGGTGATAAATACCGGT at -153 (score 4.8); CCGGGTCAAATATACCATG at -134 (score 5.1); TAAGGTAAATATGACCGTA at -108 (score 5.3)
  norA (PHG245): Nitric oxide-dependent regulator DnrN or NorA
  norB (PHG244): Nitric-oxide reductase (EC 1.7.99.7), quinol-dependent
Operon norR
  Sites: GACGGTAATTAATACCCTA at -60 (score 5); CGCGGTACTTATCACCCTT at -34 (score 4.3)
  norR (H16_B2325): anaerobic nitric oxide reductase transcription regulator, Fis family
Operon norR
  Sites: TACGGTCATATTTACCTTA at -61 (score 5.3); CATGGTATATTTGACCCGG at -35 (score 5.1)
  norR (PHG246): anaerobic nitric oxide reductase transcription regulator, Fis family
